The Uncharacterized Bacterial Protein-8 (UBP8) Family (TC 9.B.258)

Transporter Classification Database family. Class 9: Incompletely Characterized Transport Systems; subclass 9.B: Putative transport proteins. 10 transport systems.

9.B.258.1.1  Uncharacterized protein of 207 aas and 5 TMSs
  Example: UP of Pseudoruegeria lutimaris
  Protein: SDI91841.1 - hypothetical protein SAMN04488026_10092 - Pseudoruegeria lutimaris - 5 TMS

9.B.258.1.2  Uncharacterized protein of 185 aas and 5 TMSs in a 2 + 3 arrangement
  Example: UP of Leifsonia aquatica
  Protein: WP_021763868.1 - hypothetical protein - Leifsonia aquatica - 5 TMS

9.B.258.1.3  Uncharacterized protein of 163 aas and 5 TMSs.
  Example: UP of Blastococcus endophyticus
  Protein: SEO56036.1 - hypothetical protein SAMN05660991_00721 - Blastococcus endophyticus - 5 TMS

9.B.258.1.4  Uncharacterized protein of 149 aas and 4 TMSs in a 1 + 3 arrangement.
  Example: UP of Microterricola viridarii
  Protein: WP_067227644.1 - hypothetical protein - Microterricola viridarii - 4 TMS

9.B.258.1.5  Uncharacterized protein of 169 aas and 5 TMSs.
  Example: UP of Cellulomonas massiliensis
  Protein: WP_019136900.1 - hypothetical protein - Cellulomonas massiliensis - 5 TMS

9.B.258.1.6  Uncharacterized protein of 178 aas and 5 TMSs in a 2 + 3 arrangement.
  Example: UP of Sphaerobacter thermophilus
  Protein: WP_012870977.1 - hypothetical protein - Sphaerobacter thermophilus - 5 TMS

9.B.258.1.7  Uncharacterized protein of 176 aas and 5 TMSs.
  Example: UP of Thiothrix disciformis
  Protein: WP_020396755.1 - hypothetical protein - Thiothrix disciformis - 5 TMS

9.B.258.1.8  Uncharacterized protein of 176 aas and 5 TMSs in a 2 + 3 arrangement. May be related to 2.A.89.1.6 which also has 5 TMSs in a 2 + 3 arrangement (e value of e-6 with residues 1 - 167 aligning with residues 1 - 166. Thus 9.B.258 may be a member of the VIT family (TC# 2.A.89).
  Example: UP of Candidatus Saccharibacteria bacterium
  Protein: AKM79932 - AKM79932.1 hypothetical protein UW38_C0001G0062 - Candidatus Saccharibacteria bacterium GW2011_GWC2_44_17 - 5 TMS

9.B.258.2.1  Uncharacterized protein of 178 aas and 5 TMSs in a 2 + 3 arrangement
  Example: UP of Nocardia testacea
  Protein: WP_039825268.1 - hypothetical protein - Nocardia testacea - 5 TMS

9.B.258.2.2  Uncharacterized protein of 174 aas and 5 TMSs
  Example: UP of Streptacidiphilus jeojiense
  Protein: WP_030264988.1 - hypothetical protein - Streptacidiphilus jeojiense - 5 TMS